Impact of Activation of the Neotrehalosadiamine/Kanosamine Biosynthetic Pathway on the Metabolism of Bacillus subtilis
Impact of Activation of the Neotrehalosadiamine/Kanosamine Biosynthetic Pathway on the Metabolism of Bacillus subtilis. Natsumi Saito, et al. J Bacteriol. 2021 May;203(9):e00603-20. PMC8092168, F4

Effect of upregulation of NTD/kanosamine biosynthetic pathway on central carbon metabolism. The B. subtilis 168 (wild type), TI443 (zwf), TI444 (zwf glcP), and TI445 (zwf ntdABC glcP) strains were grown in LB medium for 16 h at 37°C. One milliliter of the overnight culture was inoculated in 50 ml of S7N medium and cultivated until the OD650 reached 0.2, and the cells were collected by filtration. The metabolites in each cell were analyzed using CE-TOF MS. The y axis indicates the amount of metabolites (picomoles per OD650 unit per milliliter of culture). 3PG/2PG and kanosamine/mannosamine/glucosamine were not differentiated by the CE-TOF MS method used. The average values from three independent experiments are shown. The error bars represent the standard deviations. Abbreviations: 1,3-BPG, 1,3-bis-phosphoglycerate; 2-OG, 2-oxoglutarate; 2PG, 2-phosphoglycerate; 3PG, 3-phosphoglycerate; 6PG, 6-phosphogluconate; AcCoA, acetyl coenzyme A; DHAP, dihydroxyacetone phosphate; E4P, erythrose 4-phosphate; F1,6P, fructose 1,6-bis-phosphate; F6P, fructose 6-phosphate; G3P, glyceraldehyde 3-phosphate; Glu, glutamate; OAA, oxaloacetate; PEP, phosphoenolpyruvate; PLP, pyridoxal phosphate; PMP, pyridoxamine phosphate; PRPP, phosphoribosyl pyrophosphate; R5P, ribose 5-phosphate; Ru5P, ribulose 5-phosphate; S7P, sedoheptulose 7-phosphate; SucCoA, succinyl coenzyme A; X5P, xylulose 5-phosphate.
